Chorismate biosynthesis in Marinomonas sp. (strain MWYL1)

Class: Metabolic intermediate biosynthesis

Sub-pathway: chorismate from D-erythrose 4-phosphate and phosphoenolpyruvate
Step 2 of 7: 3-dehydroquinate synthase, gene aroB (Mmwyl1_4116), UniProt A6W2T3, EC 4.2.3.4
  7-phospho-2-dehydro-3-deoxy-D-arabino-heptonate = 3-dehydroquinate + phosphate [RHEA:21968]
  Cofactors: Co(2+), Zn(2+), NAD(+)
  Location: Cytoplasm
  Evidence for the pathway: by sequence model
Step 3 of 7: 3-dehydroquinate dehydratase, gene aroQ (Mmwyl1_3916), UniProt A6W284, EC 4.2.1.10
  3-dehydroquinate = 3-dehydroshikimate + H2O [RHEA:21096]
  Evidence for the pathway: by sequence model
Step 5 of 7: Shikimate kinase, gene aroK (Mmwyl1_4117), UniProt A6W2T4, EC 2.7.1.71
  shikimate + ATP = 3-phosphoshikimate + ADP + H(+) [RHEA:13121]
  Cofactors: Mg(2+)
  Location: Cytoplasm
  Function: Catalyzes the specific phosphorylation of the 3-hydroxyl group of shikimic acid using ATP as a cosubstrate.
  Evidence for the pathway: by sequence model
Step 6 of 7: 3-phosphoshikimate 1-carboxyvinyltransferase, gene aroA (Mmwyl1_2386), UniProt A6VXX9, EC 2.5.1.19
  3-phosphoshikimate + phosphoenolpyruvate => 5-O-(1-carboxyvinyl)-3-phosphoshikimate + phosphate [RHEA:21256]
  Location: Cytoplasm
  Evidence for the pathway: by sequence model
Step 7 of 7: Chorismate synthase, gene aroC (Mmwyl1_2244), UniProt A6VXI7, EC 4.2.3.5
  5-O-(1-carboxyvinyl)-3-phosphoshikimate = chorismate + phosphate [RHEA:21020]
  Cofactors: FMNH2
  Function: Catalyzes the anti-1,4-elimination of the C-3 phosphate and the C-6 proR hydrogen from 5-enolpyruvylshikimate-3-phosphate (EPSP) to yield chorismate, which is the branch point compound that serves as the starting substrate for the three terminal pathways of aromatic amino acid biosynthesis. This reaction introduces a second double bond into the aromatic ring system.
  Evidence for the pathway: by sequence model
